ZRSR2 (zinc finger (CCCH type), RNA-binding motif and serine/arginine rich 2)
Signalling relations curated in SPIKE. Organism: Homo sapiens.

- Interacts with: SRSF2 (IP) [PMID 16713569]